A KEGG ortholog group

This ortholog is U7 snRNA-associated Sm-like protein LSm10.
KEGG ortholog K25591
Symbol: LSM10

Genes in model organisms
- Homo sapiens (human): LSM10
- Mus musculus (house mouse): Lsm10
- Drosophila melanogaster (fruit fly): Lsm10
- Caenorhabditis elegans (nematode): K07A1.15
- Rattus norvegicus (rat): Lsm10
